TIMM17A (Homo sapiens): relations recorded in Comparative Toxicogenomics Database
Gene-to-gene relations here were derived automatically, often by joining two papers through a shared chemical. They need not mean that one gene acts on the other.

TIMM17A has its expression controlled by PON1 [PMID 21673326].
TIMM17A has its state changed by AQP7 [PMID 11972053, 24315374]; AQP9 [PMID 11972053, 19341753, 24315374]; AS3MT [PMID 24315374, 28537708]; CTSL [PMID 23968587, 24315374]; GSTO1 [PMID 16930657, 24315374]; PNP [PMID 12928150, 19248796, 24315374]; SLCO1B1 [PMID 16479312, 24315374]; YME1L1 [PMID 24315374].
TIMM17A is affected by 1,10-phenanthroline [PMID 24315374]; 2-palmitoylglycerol [PMID 37199045]; ATP [PMID 24315374]; Resveratrol [PMID 23557933]; Zinc deficiency [PMID 16979875]; acrolein [PMID 32699268]; all-trans-retinoic acid [PMID 15498508]; alpha-pinene [PMID 32699268]; amiodarone [PMID 19774075]; aristolochic acid A [PMID 33212167]; arsenite(3-) [PMID 24315374]; benzo[a]pyrene [PMID 27901495]; bisphenol A [PMID 29275510, 33221593, 34947998]; cadmium atom [PMID 35301059]; carbamazepine [PMID 25979313]; cobalt dichloride [PMID 19376846]; copper(II) sulfate [PMID 19549813]; cycloheximide [PMID 24315374]; cyclosporin A [PMID 20106945]; dicrotophos [PMID 28302478]; ethyl methanesulfonate [PMID 23649840]; hydrogen peroxide [PMID 20044591]; methotrexate [PMID 24449571]; mifepristone [PMID 17584828]; nickel atom [PMID 25583101].
TIMM17A is affected by ozone [PMID 32699268]; paracetamol [PMID 22230336]; phenol [PMID 17547211]; phorbol 13-acetate 12-myristate [PMID 16979875]; piroxicam [PMID 21858171]; potassium dichromate [PMID 23718831]; silicon dioxide [PMID 25351596]; tamibarotene [PMID 15498508]; thapsigargin [PMID 24315374]; valproic acid [PMID 17963808, 23179753, 25979313, 29154799]; volatile organic compound [PMID 32699268].
TIMM17A is in a complex with TIMM23 [PMID 8893850, 10339406, 14681455, 24315374, 32074073].